Automatic matches of the figure's words to Homo sapiens gene names (unchecked): BST1, HLA-DRB6, HLA-DQA1, PINK1, FBXO7, MCCC1, LRRK2, COQ7, ALAS1, SNCA, GAK, VPS35, SMPD1, SCARB2, TMEM175, CTSB, ATP6V0A1, GALC, KAT8, CTSD, SLC17A5, ASAH1

Caption: Overview scheme of the PD risk factor genes and the molecular pathway where they are involved. The genes encoded for proteins that mainly participate in mitochondrial turnover, autophagy, endocytosis, immune system and/or lysosomal function
Paper: Genetic risk factors in Parkinson’s disease. K. J. Billingsley, et al. Cell Tissue Res. 2018 Jul;373(1):9-20. PMC6201690, Fig. 1
Pathway figure: Overview scheme of the PD risk factor genes and the molecular pathway where they are involved
